Ectoine biosynthesis pathway in C
Genome-scale reconstruction of metabolic network for a halophilic extremophile, Chromohalobacter salexigens DSM 3043. Özlem Ates, et al. BMC Syst Biol. 2011;5:12-12. PMC3034673, Figure 5

Ectoine biosynthesis pathway in C. Salexigens
